Automatic matches of the figure's words to Homo sapiens gene names (unchecked): NODAL, ISLR, ISL1, SHF, MESP1, KDR, PDGFA, DKK1, GATA4, MEF2C

Caption: Origin and in vitro generation of eCPCs. (A) Lineage tracing method has been applied to describe specific stages and the origin of CPCs during heart development. Specific marker genes are used to define different stages. In this process, Wnt signaling pathway plays important roles. (B) Stage specific differentiation protocol of CPCs from ES/iPS cells was generated according to the Wnt signaling pathway. An optimized one-step differentiation protocol was developed to generate CPCs in plate. Both methods derived CPCs could further differentiate into cardiomyocytes, smooth muscle cells and endothelial cells.
Paper: Heart Regeneration with Embryonic Cardiac Progenitor Cells and Cardiac Tissue Engineering. Shuo Tian, et al. J Stem Cell Transplant Biol. 2015;1(1):104. PMC4701050, F3
Pathway figure: Origin and in vitro generation of eCPCs
